MNXR155563: Diacylglycerol acylhydrolase (18:0/16:0)

Reaction: hexadecanoate + 1-monoacylglycerol (18:0) = 1,2-Diacyl-sn-glycerol(18:0/16:0) + H2O
Not balanced or not checked.
Compounds:
- hexadecanoate (MNXM108; chebi:7896), C16H31O2, charge -1, SMILES CCCCCCCCCCCCCCCC(=O)[O-]
- 1-monoacylglycerol (18:0) (MNXM147679; biggM:mag180)
- 1,2-Diacyl-sn-glycerol(18:0/16:0) (MNXM1091533; biggM:12dgr180160)
- H2O (WATER; mnx:WATER), H2O, charge 0, SMILES [H]O[H]

The same reaction in each source database:
- BiGG DAGAH_STC_PALM_c (Diacylglycerol acylhydrolase (18:0/16:0)): H+ + Hexadecanoate (n-C16:0) + 1-monoacylglycerol (18:0) = H2O H2O + 1,2-Diacyl-sn-glycerol(18:0/16:0)
